Pathway: GMP biosynthesis
Organism: Clostridium botulinum (strain 657 / Type Ba4)

Class: Purine metabolism

Sub-pathway: GMP from XMP (L-Gln route)
Step 1 of 1: GMP synthase [glutamine-hydrolyzing], gene guaA (CLJ_B3575), UniProt C3KUC5, EC 6.3.5.2
  XMP + L-glutamine + ATP + H2O = GMP + L-glutamate + AMP + diphosphate + 2 H(+) [RHEA:11680]
  Evidence for the pathway: by sequence model
